Relations of Homo sapiens WNT7A in Comparative Toxicogenomics Database, through Pathway Commons
Gene-to-gene relations here were derived automatically, often by joining two papers through a shared chemical. They need not mean that one gene acts on the other.

WNT7A changes the state of CASP3 [PMID 25174399]; CTNNB1 [PMID 24999626]; PARP1 [PMID 25174399].
WNT7A controls expression of CDH1 [PMID 25174399]; SNAI2 [PMID 25174399].
WNT7A has its expression controlled by PPARA [PMID 19710929]; TGFB1 [PMID 30165855].
WNT7A is affected by 17beta-estradiol [PMID 16534752, 30165855]; Aflatoxin B2 alpha [PMID 30157460]; CGP 52608 [PMID 28238834]; Copper [PMID 30911355]; Glyphosate [PMID 31874349]; XAV939 [PMID 25174399]; acrylamide [PMID 32763439]; amosite asbestos [PMID 29626692]; chelator [PMID 30911355]; crocidolite asbestos [PMID 29626692]; cyfluthrin [PMID 32028016]; cypermethrin [PMID 32028016]; diethylstilbestrol [PMID 15070830, 15458790, 15591538, 15751030, 16534752]; ethylparaben [PMID 37690743]; fulvestrant [PMID 16534752]; genistein [PMID 16534752, 21810550, 26865667, 32186404]; niclosamide [PMID 25174399]; pirinixic acid [PMID 19710929]; pyrvinium [PMID 25174399]; silicon dioxide [PMID 25895662]; testosterone [PMID 33359661]; zearalenone [PMID 16534752].
WNT7A is in a complex with RORA.